Pathway figure: Oxidative stress regulation in healthy periodontal tissue and its dysregulation in periodontitis
Paper: Oxidative stress and antioxidant pathways in the pathogenesis of periodontitis and peri-implantitis: mechanistic insights and therapeutic potentials. Nada Tawfig Hashim, et al. Front Oral Health. 2026 Apr 29;7(NA). PMC13168080, F5
Automatic matches of the figure's words to Homo sapiens gene names (unchecked): KEAP1, CAT, CUL3

Caption: Oxidative stress regulation in healthy periodontal tissue and its dysregulation in periodontitis. In healthy periodontal tissue, balanced antioxidant systems including superoxide dismutase (SOD), catalase (CAT), glutathione peroxidase (GPx), and the Nrf2–HO-1 pathway regulate reactive oxygen species (ROS), preserving mitochondrial function, cellular integrity, and periodontal homeostasis. Gingival fibroblasts, osteoblasts, and immune cells maintain controlled inflammatory responses and tissue repair. In periodontitis, excessive ROS production, mitochondrial dysfunction, lipid peroxidation, and impaired antioxidant defense contribute to ferroptosis, inflammatory cytokine release, extracellular matrix degradation, and progressive periodontal tissue destruction. Dysregulation of Nrf2 signaling and depletion of endogenous antioxidants exacerbate oxidative damage and inflammatory cascades. This figure was created by the authors using FigureLab
